MNXR120524: maleylpyruvate hydrolase

Reaction: 2-methylmaleate (MNXM1371056) + H(+) (MNXM1) + pyruvate (MNXM23) = (2E)-2-methyl-4,6-dioxohept-2-enedioate (MNXM163949) + H2O (WATER)
Mass and charge balanced.
Compounds:
- 2-methylmaleate (MNXM1371056; chebi:30719), C5H4O4, charge -2, SMILES C/C(=C/C(=O)[O-])C(=O)[O-]
- H(+) (MNXM1; mnx:PROTON), H, charge 1, SMILES [H+]
- pyruvate (MNXM23; chebi:15361), C3H3O3, charge -1, SMILES CC(=O)C(=O)[O-]
- (2E)-2-methyl-4,6-dioxohept-2-enedioate (MNXM163949; metacycM:CPD-18271), C8H6O6, charge -2, SMILES C/C(=C\C(=O)CC(=O)C(=O)[O-])C(=O)[O-]
- H2O (WATER; mnx:WATER), H2O, charge 0, SMILES [H]O[H]
EC numbers: 3.7.1.23 (maleylpyruvate hydrolase)

The same reaction in each source database:
- MetaCyc RXN-16946: (2E)-2-methyl-4,6-dioxohept-2-enedioate + H2O => citraconate + pyruvate + H+
- ModelSEED rxn47240: H2O + (2E)-2-methyl-4,6-dioxohept-2-enedioate = Pyruvate + H+ + Citraconate
